Pathway figure: Converging Pathways in Lifespan Regulation
Paper: Converging Pathways in Lifespan Regulation. Sri Devi Narasimhan, et al. Curr Biol. ;19(15):R657-R666. PMC3109866, F1
Automatic matches of the figure's words to Homo sapiens gene names (unchecked): IST1, PDK1, TSC2, TSC1, PTEN, SGK1, RICTOR, RHEB

Caption: The insulin/IGF-1 signaling (red ovals) and TOR (beige ovals) pathways may interact at multiple levels to ultimately regulate organismal lifespan. Dual coloring indicates proteins implicated in both pathways. White ovals are proteins that are not typically viewed as being in one pathway or the other. The proteins are labeled with the worm name followed by the mammalian name.
